# microRNA 203
KEGG ortholog K16975
Symbol: MIR203

## Pathways
MicroRNAs in cancer (map05206)

## Functional classification
KEGG Orthology (KO) > Brite Hierarchies > Protein families: signaling and cellular processes > Exosome
KEGG Orthology (KO) > Brite Hierarchies > RNA family > Non-coding RNAs
Exosome > Exosomal RNA > Exosomal RNA of ovarian cancer cells
Exosome > Exosomal RNA > Exosomal RNA of lung cancer cells
Non-coding RNAs > Other eukaryotic RNA > Micro RNA

## Genes in model organisms
Homo sapiens (human): MIR203B, MIR203A
Mus musculus (house mouse): Mir203b, Mir203
Rattus norvegicus (rat): Mir203-1, Mir203
Danio rerio (zebrafish): mir203b, mir203a

## References
Sonkoly E et al. MicroRNA-203 functions as a tumor suppressor in basal cell carcinoma. Oncogenesis 1:e3 (2012) doi:10.1038/oncsis.2012.3
